Anthranilate synthase component II (trpD, b1263, UniProt P00904); also called Glutamine amidotransferase, Anthranilate phosphoribosyltransferase

Organism: Escherichia coli K-12 MG1655
EC: 4.1.3.27, 2.4.2.18
General function: Involved in anthranilate phosphoribosyltransferase activity
Specific function: Chorismate + L-glutamine = anthranilate + pyruvate + L-glutamate

Reactions:
2-Aminobenzoic acid + Phosphoribosyl pyrophosphate => Pyrophosphate + N-(5-phosphoribosyl)-anthranilate

Metabolites:
N-(5-phosphoribosyl)-anthranilate; 2-Aminobenzoic acid; Ammonia; Chorismate; Hydrogen ion; L-Glutamate; L-Glutamine; N-(5-Phospho-D-ribosyl)anthranilate; Phosphoribosyl pyrophosphate; Pyrophosphate; Pyruvic acid; Water

Gene Ontology:
Function: anthranilate phosphoribosyltransferase activity; anthranilate synthase activity; carbon-carbon lyase activity; catalytic activity; lyase activity; oxo-acid-lyase activity; transferase activity; transferase activity, transferring glycosyl groups; transferase activity, transferring pentosyl groups
Process: biosynthetic process; cellular amino acid and derivative metabolic process; cellular amino acid derivative metabolic process; cellular amino acid metabolic process; cellular biogenic amine metabolic process; cellular metabolic process; glutamine family amino acid metabolic process; glutamine metabolic process; indolalkylamine metabolic process; metabolic process; tryptophan biosynthetic process; tryptophan metabolic process

References:
PMID 9097039, PMID 9278503, PMID 16738553, PMID 6283099, PMID 4594441, PMID 7038627